# hypertrophic cardiomyopathy

Organism: Mus musculus
Source: PhosphoSitePlus disease-associated sites

Proteins with increased modification (4):
- Gata4 (GATA binding protein 4): S105-p increased (required for stress-induced cardiac hypertrophy); PMID 21746915
- Mapk1 (mitogen-activated protein kinase 1): T188-p increased; PMID 19060905
- Hdac2 (histone deacetylase 2): S394-p increased (Phosphorylation of HDAC2 S394 is required for the development of cardiac hypertrophy.); PMID 21576649
- Prkaa1 (protein kinase, AMP-activated, alpha 1 catalytic subunit): T183-p increased; PMID 20497424

Proteins with decreased modification (1):
- Map4 (microtubule-associated protein 4): S1046-p decreased (associated with increased dephosphorylation); S914-p decreased (associated with increased dephosphorylation); PMID 20889984

Proteins with other changes (1):
- Cacna1c (calcium channel, voltage-dependent, L type, alpha 1C subunit): T1704-p mutation of site; S1700-p mutation of site; PMID 27864509
